Ortholog: calicheamicin 3'-O-methyl-rhamnosyltransferase
KEGG ortholog K21263
Symbol: calG1
EC: 2.4.1.-

Reactions catalysed
* dTDP-3-O-methyl-beta-L-rhamnose + Calicheamicin alpha1(I) <=> dTDP + Calicheamicin gamma(1)I (R11422)
* dTDP-3-O-methyl-beta-L-rhamnose + Calicheamicin PsAg <=> dTDP + Calicheamicin alpha3(I) (R11423)

Pathways
* Biosynthesis of enediyne antibiotics (map01059)
* Metabolic pathways (map01100)
* Biosynthesis of secondary metabolites (map01110)

Modules
* Calicheamicin biosynthesis, calicheamicinone => calicheamicin (M00833)

Functional classification
* KEGG Orthology (KO) > Brite Hierarchies > Protein families: metabolism > Polyketide biosynthesis proteins
* Polyketide biosynthesis proteins > Polyketide tailoring proteins > Glycosyltransferase

Cross-references
* COG: COG1819
* CAZy: GT1

References
* Ahlert J et al. The calicheamicin gene cluster and its iterative type I enediyne PKS. Science 297:1173-6 (2002) doi:10.1126/science.1072105
* Zhang C et al. Exploiting the reversibility of natural product glycosyltransferase-catalyzed reactions. Science 313:1291-4 (2006) doi:10.1126/science.1130028
